Relations between molecules in a Homo sapiens pathway from INOH.
The pairs below are inferred automatically from reactions and complexes. Any citations are for those, not for the pair itself. Where INOH names a whole class, such as kinases, every member is listed, tested or not.

- 5,6-dihydrouracil is consumed under control of DPYD [PMID 1512248, 8221682].
- uracil is consumed under control of DPYD [PMID 1512248, 8083224, 8221682, 14705962].
- 5,6-dihydrouracil is used to produce uracil [PMID 1260500, 1512248, 8221682].
- uracil is used to produce 5,6-dihydrouracil [PMID 1260500, 1512248, 8083224, 8221682].
- DPYD controls production of 5,6-dihydrouracil [PMID 1512248, 8083224, 8221682, 14705962]; uracil [PMID 1512248, 8221682].

Genes (1): DPYD
Small molecules (2): 5,6-dihydrouracil; uracil

Pathway: NADP+ + 5,6-Dihydro-uracil = NADPH + Uracil ( Pyrimidine Nucleotides and Nucleosides metabolism )